Compound: Dichloran
KEGG compound C11000
Also called: Dicloran; 2,6-Dichloro-4-nitroaniline; DCNA

## Properties
Formula: C6H4Cl2N2O2
Exact mass: 205.9650
Mol weight: 207.01

## Classification
Pesticides > Pesticides > Fungicides > Others

## Cross-references
CAS: 99-30-9
PubChem: 13183
NIKKAJI: J5.236A
